A human disease entry

Genes
* LDLR (low density lipoprotein receptor)
* APOB (apolipoprotein B)
* PCSK9 (proprotein convertase subtilisin/kexin type 9)
* LDLRAP1 (low density lipoprotein receptor adaptor protein 1)
* ABCG5 (ATP binding cassette subfamily G member 5)
* ABCG8 (ATP binding cassette subfamily G member 8)
* LCAT (lecithin-cholesterol acyltransferase)
* ABCA1 (ATP binding cassette subfamily A member 1)
* APOA1 (apolipoprotein A1)
* MEF2A (myocyte enhancer factor 2A)
* LRP6 (LDL receptor related protein 6)

Pathways
* Fat digestion and absorption (hsa04975)
* Cholesterol metabolism (hsa04979)

Drugs
* Inclisiran
* Inclisiran sodium

Name of this disease: Atherosclerosis
KEGG disease H02505
Category: Cardiovascular disease

Atherosclerosis is a chronic inflammatory disease marked by a narrowing of the arteries from lipid-rich plaques present within the walls of arterial blood vessels. It represents the root cause of the majority of cardiovascular diseases (CVDs) and their complications, including conditions such as coronary artery disease, myocardial infarction and stroke. Atherosclerosis develops as a result of the interactions of various genetic and environmental factors. Elevated cholesterol and LDLcholesterol (LDL-C) levels are the main risk factors that associated with the formation of atherosclerotic plaques and the development of atherosclerosis.

Disease pathway maps
* Lipid and atherosclerosis (hsa05417)

Classification
* Human diseases in ICD-11 classification > 11 Diseases of the circulatory system > Diseases of arteries or arterioles > Chronic arterial occlusive disease > BD40  Atherosclerotic chronic arterial occlusive disease

Cross-references
* ICD-11: BD40
* MeSH: D050197

References
* Roy H et al. Molecular genetics of atherosclerosis. Hum Genet 125:467-91 (2009) doi:10.1007/s00439-009-0654-5
* Lusis AJ et al. Genetics of atherosclerosis. Annu Rev Genomics Hum Genet 5:189-218 (2004) doi:10.1146/annurev.genom.5.061903.175930
* Jackson AO et al. Molecular mechanisms and genetic regulation in atherosclerosis. Int J Cardiol Heart Vasc 21:36-44 (2018) doi:10.1016/j.ijcha.2018.09.006
* Koushki K et al. Anti-inflammatory Action of Statins in Cardiovascular Disease: the Role of Inflammasome and Toll-Like Receptor Pathways. Clin Rev Allergy Immunol 60:175-199 (2021) doi:10.1007/s12016-020-08791-9
